timosaponin B-II
Rattus norvegicus, Comparative Toxicogenomics Database, MeSH C523027

Effects on cell and tissue processes:
- timosaponin B-II inhibits the reaction [Isoproterenol results in increased lipid catabolic process], in Heart (PMID 26277537)
- timosaponin B-II inhibits the reaction [Isoproterenol results in decreased superoxide dismutase activity], in Heart (PMID 26277537)
